lead nitrate
Homo sapiens, Comparative Toxicogenomics Database, MeSH C017461

Lead nitrate results in increased expression of mRNA:
- AHR, CYP1A1, NOS2, RELA, TP53 (PMID 31682781)
- DDIT3, FOS, GADD45A, HSPA5 (PMID 14971657)
- MIR139, MIR142 (PMID 35738543)
- PLA2G4A, PTGS2 (PMID 20850495)
- HMOX1 (PMID 34189835)
- RB1 (PMID 24639330)

Lead nitrate results in increased expression of protein:
- AHR, RELA (PMID 31682781)
- CXCL8 (PMID 34189835)
- PTGS2 (PMID 21435385)

Lead nitrate results in increased phosphorylation of protein:
- EGFR, MAPK1, MAPK3 (PMID 20850495)

Lead nitrate results in decreased expression of protein:
- ACO1 (PMID 22502979)
- DNMT3A (PMID 24639330)

Lead nitrate results in decreased activity of protein:
- ALAD (PMID 2061546)
- CYP1A2 (PMID 11162773)

Lead nitrate results in decreased expression of mRNA:
- DNMT3A (PMID 24639330)
- GSTA1 (PMID 31682781)

Lead nitrate results in decreased secretion of protein:
- IL2 (PMID 27714827)

Interactions in context:
- 2-(2-amino-3-methoxyphenyl)-4H-1-benzopyran-4-one inhibits the reaction [lead nitrate results in decreased expression of ACO1 protein] (PMID 22502979)
- AHR promotes the reaction [lead nitrate results in decreased expression of GSTA1 mRNA] (PMID 31682781)
- AHR promotes the reaction [lead nitrate results in increased expression of TP53 mRNA] (PMID 31682781)
- [Diethylhexyl Phthalate co-treated with diisononyl phthalate co-treated with butylbenzyl phthalate co-treated with lead nitrate co-treated with Mercury] results in decreased expression of AHSG mRNA (PMID 32949613)
- lead nitrate inhibits the reaction [Dithiothreitol results in increased activity of ALAD protein] (PMID 2061546)
- lead nitrate inhibits the reaction [zinc chloride promotes the reaction [Dithiothreitol results in increased activity of ALAD protein]] (PMID 2061546)
- [lead nitrate results in increased abundance of Lead] which results in increased expression of BAX mRNA (PMID 30738203)
- titanium dioxide inhibits the reaction [[lead nitrate results in increased abundance of Lead] which results in decreased expression of BAX mRNA] (PMID 30738203)
- titanium dioxide inhibits the reaction [[lead nitrate results in increased abundance of Lead] which results in increased expression of BAX mRNA] (PMID 30738203)
- [lead nitrate results in increased abundance of Lead] which results in decreased expression of BCL2 mRNA (PMID 30738203)
- [Diethylhexyl Phthalate co-treated with diisononyl phthalate co-treated with butylbenzyl phthalate co-treated with lead nitrate co-treated with Mercury] results in decreased expression of C4BPA mRNA (PMID 32949613)
- [Diethylhexyl Phthalate co-treated with diisononyl phthalate co-treated with butylbenzyl phthalate co-treated with lead nitrate co-treated with Mercury] results in decreased expression of CA9 mRNA (PMID 32949613)
- [Diethylhexyl Phthalate co-treated with diisononyl phthalate co-treated with butylbenzyl phthalate co-treated with lead nitrate co-treated with Mercury] results in decreased expression of CADM3 mRNA (PMID 32949613)
- [Diethylhexyl Phthalate co-treated with diisononyl phthalate co-treated with butylbenzyl phthalate co-treated with lead nitrate co-treated with Mercury] results in decreased expression of CASP14 mRNA (PMID 32949613)
- [lead nitrate results in increased abundance of Lead] which results in increased activity of CASP3 protein (PMID 30738203)
- [lead nitrate results in increased abundance of Lead] which results in increased expression of CASP3 mRNA (PMID 30738203)
- titanium dioxide inhibits the reaction [[lead nitrate results in increased abundance of Lead] which results in increased activity of CASP3 protein] (PMID 30738203)
- titanium dioxide inhibits the reaction [[lead nitrate results in increased abundance of Lead] which results in increased expression of CASP3 mRNA] (PMID 30738203)
- [lead nitrate results in increased abundance of Lead] which results in increased activity of CASP9 protein (PMID 30738203)
- [lead nitrate results in increased abundance of Lead] which results in increased expression of CASP9 mRNA (PMID 30738203)
- titanium dioxide inhibits the reaction [[lead nitrate results in increased abundance of Lead] which results in increased activity of CASP9 protein] (PMID 30738203)
- titanium dioxide inhibits the reaction [[lead nitrate results in increased abundance of Lead] which results in increased expression of CASP9 mRNA] (PMID 30738203)
- [lead nitrate results in increased abundance of Lead] which results in decreased activity of CAT protein (PMID 30738203)
- titanium dioxide inhibits the reaction [[lead nitrate results in increased abundance of Lead] which results in decreased activity of CAT protein] (PMID 30738203)
- [Diethylhexyl Phthalate co-treated with diisononyl phthalate co-treated with butylbenzyl phthalate co-treated with lead nitrate co-treated with Mercury] results in decreased expression of CCL20 mRNA (PMID 32949613)
- [Diethylhexyl Phthalate co-treated with diisononyl phthalate co-treated with butylbenzyl phthalate co-treated with lead nitrate co-treated with Mercury] results in decreased expression of CPS1 mRNA (PMID 32949613)
- [Diethylhexyl Phthalate co-treated with diisononyl phthalate co-treated with butylbenzyl phthalate co-treated with lead nitrate co-treated with Mercury] results in decreased expression of CRP mRNA (PMID 32949613)
- lead nitrate inhibits the reaction [[Dexamethasone co-treated with beta-glycerophosphoric acid co-treated with ascorbate-2-phosphate] results in increased expression of CTNNB1 mRNA] (PMID 35738543)
- [Diethylhexyl Phthalate co-treated with diisononyl phthalate co-treated with butylbenzyl phthalate co-treated with lead nitrate co-treated with Mercury] results in decreased expression of CXCL13 mRNA (PMID 32949613)
- [lead nitrate results in increased abundance of Lead] which results in increased secretion of CXCL8 protein (PMID 39579145)
- lead nitrate inhibits the reaction [1,2,5,6-dibenzanthracene results in increased activity of CYP1A1 protein] (PMID 11408366)
- lead nitrate inhibits the reaction [benz(a)anthracene results in increased activity of CYP1A1 protein] (PMID 11408366)
- lead nitrate inhibits the reaction [Benzo(a)pyrene results in increased activity of CYP1A1 protein] (PMID 11408366)
- lead nitrate inhibits the reaction [benzo(b)fluoranthene results in increased activity of CYP1A1 protein] (PMID 11408366)
- lead nitrate inhibits the reaction [benzo(k)fluoranthene results in increased activity of CYP1A1 protein] (PMID 11408366)
- lead nitrate inhibits the reaction [benzo(k)fluoranthene results in increased expression of CYP1A1 protein] (PMID 11162773)
- lead nitrate inhibits the reaction [Tetrachlorodibenzodioxin results in increased expression of and results in increased activity of CYP1A1 protein] (PMID 17889500)
- lead nitrate promotes the reaction [benzo(k)fluoranthene results in increased expression of CYP1A1 protein] (PMID 11408366)
- Resveratrol inhibits the reaction [lead nitrate results in increased expression of CYP1A1 mRNA] (PMID 31682781)
- [Diethylhexyl Phthalate co-treated with diisononyl phthalate co-treated with butylbenzyl phthalate co-treated with lead nitrate co-treated with Mercury] results in increased expression of CYP2A6 mRNA (PMID 32949613)
- [Diethylhexyl Phthalate co-treated with diisononyl phthalate co-treated with butylbenzyl phthalate co-treated with lead nitrate co-treated with Mercury] results in decreased expression of DKK1 mRNA (PMID 32949613)
- lead nitrate inhibits the reaction [[Dexamethasone co-treated with beta-glycerophosphoric acid co-treated with ascorbate-2-phosphate] results in increased expression of DMP1 mRNA] (PMID 35738543)
- 4-((3-bromophenyl)amino)-6,7-dimethoxyquinazoline inhibits the reaction [lead nitrate results in decreased expression of DNMT3A mRNA] (PMID 24639330)
- E2F1 protein inhibits the reaction [lead nitrate results in decreased expression of DNMT3A mRNA] (PMID 24639330)
- RTKI cpd inhibits the reaction [lead nitrate results in decreased expression of DNMT3A mRNA] (PMID 24639330)
- [Diethylhexyl Phthalate co-treated with diisononyl phthalate co-treated with butylbenzyl phthalate co-treated with lead nitrate co-treated with Mercury] results in decreased expression of DPT mRNA (PMID 32949613)
- lead nitrate inhibits the reaction [[Dexamethasone co-treated with beta-glycerophosphoric acid co-treated with ascorbate-2-phosphate] results in increased expression of DSPP mRNA] (PMID 35738543)
- E2F1 protein inhibits the reaction [lead nitrate results in increased expression of PTGS2 mRNA] (PMID 24639330)
- lead nitrate inhibits the reaction [E2F1 protein results in decreased expression of PTGS2 mRNA] (PMID 24639330)
- EGFR mutant form affects the reaction [lead nitrate results in increased expression of PLA2G4A mRNA] (PMID 20850495)
- EGFR mutant form affects the reaction [[lead nitrate results in increased expression of PLA2G4A mRNA] which results in increased secretion of Dinoprostone] (PMID 20850495)
- EGFR mutant form affects the reaction [lead nitrate results in increased secretion of Dinoprostone] (PMID 20850495)
- EGFR promotes the reaction [lead nitrate results in increased expression of PLA2G4A mRNA] (PMID 20850495)
- RTKI cpd inhibits the reaction [lead nitrate results in increased phosphorylation of EGFR protein] (PMID 20850495)
- RELA promotes the reaction [lead nitrate results in decreased expression of GSTA1 mRNA] (PMID 31682781)
- Resveratrol inhibits the reaction [lead nitrate results in decreased expression of GSTA1 mRNA] (PMID 31682781)
- [Diethylhexyl Phthalate co-treated with diisononyl phthalate co-treated with butylbenzyl phthalate co-treated with lead nitrate co-treated with Mercury] results in increased expression of GSTA2 mRNA (PMID 32949613)
- [Diethylhexyl Phthalate co-treated with diisononyl phthalate co-treated with butylbenzyl phthalate co-treated with lead nitrate co-treated with Mercury] results in decreased expression of IGFBP1 mRNA (PMID 32949613)
- Resveratrol inhibits the reaction [lead nitrate results in increased expression of INOS mRNA] (PMID 31682781)
- [Diethylhexyl Phthalate co-treated with diisononyl phthalate co-treated with butylbenzyl phthalate co-treated with lead nitrate co-treated with Mercury] results in decreased expression of LUM mRNA (PMID 32949613)
- [lead nitrate results in increased abundance of Lead] which results in increased expression of MAP1LC3B protein (PMID 39579145)
- 2-(2-amino-3-methoxyphenyl)-4H-1-benzopyran-4-one inhibits the reaction [lead nitrate results in increased phosphorylation of MAPK1 protein] (PMID 20850495)
- 4-((3-bromophenyl)amino)-6,7-dimethoxyquinazoline inhibits the reaction [lead nitrate results in increased phosphorylation of MAPK1 protein] (PMID 20850495)
- RTKI cpd inhibits the reaction [lead nitrate results in increased phosphorylation of MAPK1 protein] (PMID 20850495)
- 2-(2-amino-3-methoxyphenyl)-4H-1-benzopyran-4-one inhibits the reaction [lead nitrate results in increased phosphorylation of MAPK3 protein] (PMID 20850495)
- 4-((3-bromophenyl)amino)-6,7-dimethoxyquinazoline inhibits the reaction [lead nitrate results in increased phosphorylation of MAPK3 protein] (PMID 20850495)
- RTKI cpd inhibits the reaction [lead nitrate results in increased phosphorylation of MAPK3 protein] (PMID 20850495)
- [Diethylhexyl Phthalate co-treated with diisononyl phthalate co-treated with butylbenzyl phthalate co-treated with lead nitrate co-treated with Mercury] results in decreased expression of MIR675 mRNA (PMID 32949613)
- [Diethylhexyl Phthalate co-treated with diisononyl phthalate co-treated with butylbenzyl phthalate co-treated with lead nitrate co-treated with Mercury] results in decreased expression of NEAT1 mRNA (PMID 32949613)
- [Diethylhexyl Phthalate co-treated with diisononyl phthalate co-treated with butylbenzyl phthalate co-treated with lead nitrate co-treated with Mercury] results in decreased expression of OMD mRNA (PMID 32949613)
- 2-(2-amino-3-methoxyphenyl)-4H-1-benzopyran-4-one inhibits the reaction [lead nitrate results in increased expression of PLA2G4A mRNA] (PMID 20850495)
- 2-(2-amino-3-methoxyphenyl)-4H-1-benzopyran-4-one inhibits the reaction [[lead nitrate results in increased expression of PLA2G4A mRNA] which results in increased secretion of Dinoprostone] (PMID 20850495)
- 2-aminoethoxydiphenyl borate inhibits the reaction [lead nitrate results in increased expression of PLA2G4A mRNA] (PMID 20850495)
- 4-((3-bromophenyl)amino)-6,7-dimethoxyquinazoline inhibits the reaction [lead nitrate results in increased expression of PLA2G4A mRNA] (PMID 20850495)
- 4-((3-bromophenyl)amino)-6,7-dimethoxyquinazoline inhibits the reaction [[lead nitrate results in increased expression of PLA2G4A mRNA] which results in increased secretion of Dinoprostone] (PMID 20850495)
- [lead nitrate results in increased expression of PLA2G4A mRNA] which results in increased secretion of Dinoprostone (PMID 20850495)
- RTKI cpd inhibits the reaction [lead nitrate results in increased expression of PLA2G4A mRNA] (PMID 20850495)
- RTKI cpd inhibits the reaction [[lead nitrate results in increased expression of PLA2G4A mRNA] which results in increased secretion of Dinoprostone] (PMID 20850495)
- [Diethylhexyl Phthalate co-treated with diisononyl phthalate co-treated with butylbenzyl phthalate co-treated with lead nitrate co-treated with Mercury] results in decreased expression of PLAC8 mRNA (PMID 32949613)
- 2-(2-amino-3-methoxyphenyl)-4H-1-benzopyran-4-one inhibits the reaction [lead nitrate results in increased expression of PTGS2 mRNA] (PMID 20850495)
- 2-(2-amino-3-methoxyphenyl)-4H-1-benzopyran-4-one inhibits the reaction [[lead nitrate results in increased expression of PTGS2 mRNA] which results in increased secretion of Dinoprostone] (PMID 20850495)
- 3-(4-methylphenylsulfonyl)-2-propenenitrile inhibits the reaction [lead nitrate results in increased expression of PTGS2 mRNA] (PMID 21435385)
- 4-((3-bromophenyl)amino)-6,7-dimethoxyquinazoline inhibits the reaction [lead nitrate results in increased expression of PTGS2 mRNA] (PMID 20850495, 24639330)
- 4-((3-bromophenyl)amino)-6,7-dimethoxyquinazoline inhibits the reaction [[lead nitrate results in increased expression of PTGS2 mRNA] which results in increased secretion of Dinoprostone] (PMID 20850495)
- 4-((3-bromophenyl)amino)-6,7-dimethoxyquinazoline inhibits the reaction [lead nitrate results in increased expression of PTGS2 protein] (PMID 24639330)
- Decitabine promotes the reaction [lead nitrate results in increased expression of PTGS2 mRNA] (PMID 24639330)
- lead nitrate promotes the reaction [RB1 protein results in increased expression of PTGS2 mRNA] (PMID 24639330)
- [lead nitrate results in increased expression of PTGS2 mRNA] which results in increased secretion of Dinoprostone (PMID 20850495)
- RB1 protein promotes the reaction [lead nitrate results in increased expression of PTGS2 mRNA] (PMID 24639330)
- RTKI cpd inhibits the reaction [lead nitrate results in increased expression of PTGS2 mRNA] (PMID 20850495, 24639330)
- RTKI cpd inhibits the reaction [[lead nitrate results in increased expression of PTGS2 mRNA] which results in increased secretion of Dinoprostone] (PMID 20850495)
- RTKI cpd inhibits the reaction [lead nitrate results in increased expression of PTGS2 protein] (PMID 24639330)
- 4-((3-bromophenyl)amino)-6,7-dimethoxyquinazoline inhibits the reaction [lead nitrate results in increased expression of RB1 mRNA] (PMID 24639330)
- 4-((3-bromophenyl)amino)-6,7-dimethoxyquinazoline inhibits the reaction [lead nitrate results in increased expression of RB1 protein] (PMID 24639330)
- RTKI cpd inhibits the reaction [lead nitrate results in increased expression of RB1 mRNA] (PMID 24639330)
- RTKI cpd inhibits the reaction [lead nitrate results in increased expression of RB1 protein] (PMID 24639330)
- RELA promotes the reaction [lead nitrate results in increased expression of TP53 mRNA] (PMID 31682781)
- [Diethylhexyl Phthalate co-treated with diisononyl phthalate co-treated with butylbenzyl phthalate co-treated with lead nitrate co-treated with Mercury] results in increased expression of RPS2 mRNA (PMID 32949613)
- lead nitrate inhibits the reaction [[Dexamethasone co-treated with beta-glycerophosphoric acid co-treated with ascorbate-2-phosphate] results in increased expression of RUNX2 mRNA] (PMID 35738543)
- [Diethylhexyl Phthalate co-treated with diisononyl phthalate co-treated with butylbenzyl phthalate co-treated with lead nitrate co-treated with Mercury] results in increased expression of SCGN mRNA (PMID 32949613)
- [Diethylhexyl Phthalate co-treated with diisononyl phthalate co-treated with butylbenzyl phthalate co-treated with lead nitrate co-treated with Mercury] results in increased expression of SNHG25 mRNA (PMID 32949613)
- [Diethylhexyl Phthalate co-treated with diisononyl phthalate co-treated with butylbenzyl phthalate co-treated with lead nitrate co-treated with Mercury] results in increased expression of SNORA13 mRNA (PMID 32949613)
- [Diethylhexyl Phthalate co-treated with diisononyl phthalate co-treated with butylbenzyl phthalate co-treated with lead nitrate co-treated with Mercury] results in increased expression of SNORA50C mRNA (PMID 32949613)
- [Diethylhexyl Phthalate co-treated with diisononyl phthalate co-treated with butylbenzyl phthalate co-treated with lead nitrate co-treated with Mercury] results in increased expression of SNORA64 mRNA (PMID 32949613)
- [Diethylhexyl Phthalate co-treated with diisononyl phthalate co-treated with butylbenzyl phthalate co-treated with lead nitrate co-treated with Mercury] results in increased expression of SNORA65 mRNA (PMID 32949613)
- [Diethylhexyl Phthalate co-treated with diisononyl phthalate co-treated with butylbenzyl phthalate co-treated with lead nitrate co-treated with Mercury] results in increased expression of SNORA72 mRNA (PMID 32949613)
- [Diethylhexyl Phthalate co-treated with diisononyl phthalate co-treated with butylbenzyl phthalate co-treated with lead nitrate co-treated with Mercury] results in decreased expression of SPP2 mRNA (PMID 32949613)
- [Diethylhexyl Phthalate co-treated with diisononyl phthalate co-treated with butylbenzyl phthalate co-treated with lead nitrate co-treated with Mercury] results in decreased expression of SUSD2 mRNA (PMID 32949613)
- [lead nitrate results in increased abundance of Lead] which results in increased secretion of TNF protein (PMID 39579145)
- [lead nitrate results in increased abundance of Lead] which results in increased expression of TP53 mRNA (PMID 30738203)
- titanium dioxide inhibits the reaction [[lead nitrate results in increased abundance of Lead] which results in increased expression of TP53 mRNA] (PMID 30738203)
- lead nitrate inhibits the reaction [Adenosine Diphosphate Ribose results in increased activity of TRPM2 protein] (PMID 22750002)
- lead nitrate inhibits the reaction [[Dexamethasone co-treated with beta-glycerophosphoric acid co-treated with ascorbate-2-phosphate] results in increased expression of WNT1 mRNA] (PMID 35738543)

Effects on cell and tissue processes:
- lead nitrate results in decreased cell population proliferation, in T-Lymphocytes (PMID 27714827)
- lead nitrate results in decreased cellular metabolic process, in Hep G2 Cells (PMID 28314151)
- lead nitrate results in decreased cellular metabolic process, in Skin, Keratinocytes, Cell Line (PMID 28314151)
- [lead nitrate results in increased abundance of Lead] inhibits the reaction [Aldosterone results in decreased cellular metabolic process], in Liver, Cell Line, Tumor (PMID 29957541)
- [Diethylhexyl Phthalate co-treated with diisononyl phthalate co-treated with butylbenzyl phthalate co-treated with lead nitrate co-treated with Mercury] affects choline metabolic process, in Liver, Hepatocytes, Cell Line (PMID 32949613)
- [lead nitrate results in increased abundance of Lead] which results in decreased glutathione biosynthetic process, in A549 Cells (PMID 30738203)
- titanium dioxide inhibits the reaction [[lead nitrate results in increased abundance of Lead] which results in decreased glutathione biosynthetic process], in A549 Cells (PMID 30738203)
- [lead nitrate results in increased abundance of Lead] which results in decreased glutathione peroxidase activity, in A549 Cells (PMID 30738203)
- titanium dioxide inhibits the reaction [[lead nitrate results in increased abundance of Lead] which results in decreased glutathione peroxidase activity], in A549 Cells (PMID 30738203)
- [lead nitrate results in increased abundance of Lead] which results in increased hydrogen peroxide biosynthetic process, in A549 Cells (PMID 30738203)
- titanium dioxide inhibits the reaction [[lead nitrate results in increased abundance of Lead] which results in increased hydrogen peroxide biosynthetic process], in A549 Cells (PMID 30738203)
- [lead nitrate results in increased abundance of Lead] which results in increased lipid catabolic process, in A549 Cells (PMID 30738203)
- titanium dioxide inhibits the reaction [[lead nitrate results in increased abundance of Lead] which results in increased lipid catabolic process], in A549 Cells (PMID 30738203)
- lead nitrate results in increased negative regulation of cell population proliferation, in Dental Pulp, Stem Cells (PMID 35738543)
- [lead nitrate results in increased abundance of Lead] which results in increased negative regulation of mitotic cell cycle, in A549 Cells (PMID 30738203)
- titanium dioxide inhibits the reaction [[lead nitrate results in increased abundance of Lead] which results in increased negative regulation of mitotic cell cycle], in A549 Cells (PMID 30738203)
- lead nitrate results in increased negative regulation of reactive oxygen species biosynthetic process, in A549 Cells (PMID 34189835)
- lead nitrate inhibits the reaction [[Dexamethasone co-treated with beta-glycerophosphoric acid co-treated with ascorbate-2-phosphate] affects phosphate ion homeostasis], in Dental Pulp, Stem Cells (PMID 35738543)
- lead nitrate inhibits the reaction [[[Dexamethasone co-treated with beta-glycerophosphoric acid co-treated with ascorbate-2-phosphate] affects phosphate ion homeostasis] which results in increased metabolism of Organophosphates], in Dental Pulp, Stem Cells (PMID 35738543)
- [lead nitrate results in increased abundance of Lead] which results in decreased plasma membrane organization, in A549 Cells (PMID 30738203)
- titanium dioxide inhibits the reaction [[lead nitrate results in increased abundance of Lead] which results in decreased plasma membrane organization], in A549 Cells (PMID 30738203)
- AHR promotes the reaction [lead nitrate results in increased positive regulation of apoptotic process], in A549 Cells (PMID 31682781)
- lead nitrate results in increased positive regulation of apoptotic process, in A549 Cells (PMID 31682781)
- RELA promotes the reaction [lead nitrate results in increased positive regulation of apoptotic process], in A549 Cells (PMID 31682781)
- lead nitrate results in increased positive regulation of ATPase-coupled calcium transmembrane transporter activity (PMID 28721440)
- [lead nitrate results in increased abundance of Lead] which results in increased positive regulation of cellular senescence, in Chorion, Trophoblasts, Cells, Cultured (PMID 39579145)
- [lead nitrate results in increased abundance of Lead] which results in increased positive regulation of cytokine production involved in inflammatory response, in Chorion, Trophoblasts, Cells, Cultured (PMID 39579145)
- lead nitrate results in increased positive regulation of ERK1 and ERK2 cascade, in Human Umbilical Vein Endothelial Cells, Cell Line (PMID 22502979)
- lead nitrate inhibits the reaction [[Dexamethasone co-treated with beta-glycerophosphoric acid co-treated with ascorbate-2-phosphate] results in increased positive regulation of odontoblast differentiation], in Dental Pulp, Stem Cells (PMID 35738543)
- AHR promotes the reaction [lead nitrate results in increased reactive oxygen species biosynthetic process], in A549 Cells (PMID 31682781)
- [lead nitrate results in increased abundance of Lead] which results in increased reactive oxygen species biosynthetic process, in A549 Cells (PMID 30738203)
- lead nitrate results in increased reactive oxygen species biosynthetic process, in A549 Cells (PMID 31682781)
- RELA promotes the reaction [lead nitrate results in increased reactive oxygen species biosynthetic process], in A549 Cells (PMID 31682781)
- Resveratrol inhibits the reaction [lead nitrate results in increased reactive oxygen species biosynthetic process], in A549 Cells (PMID 31682781)
- titanium dioxide inhibits the reaction [[lead nitrate results in increased abundance of Lead] which results in increased reactive oxygen species biosynthetic process], in A549 Cells (PMID 30738203)
- [Diethylhexyl Phthalate co-treated with diisononyl phthalate co-treated with butylbenzyl phthalate co-treated with lead nitrate co-treated with Mercury] affects regulation of glutathione biosynthetic process, in Liver, Hepatocytes, Cell Line (PMID 32949613)
- [lead nitrate results in increased abundance of Lead] which affects regulation of mitochondrial membrane potential, in A549 Cells, Mitochondrial Membranes (PMID 30738203)
- titanium dioxide inhibits the reaction [[lead nitrate results in increased abundance of Lead] which affects regulation of mitochondrial membrane potential], in A549 Cells, Mitochondrial Membranes (PMID 30738203)
- [Diethylhexyl Phthalate co-treated with diisononyl phthalate co-treated with butylbenzyl phthalate co-treated with lead nitrate co-treated with Mercury] affects regulation of urea metabolic process, in Liver, Hepatocytes, Cell Line (PMID 32949613)
- [lead nitrate results in increased abundance of Lead] which results in decreased superoxide dismutase activity, in A549 Cells (PMID 30738203)
- titanium dioxide inhibits the reaction [[lead nitrate results in increased abundance of Lead] which results in decreased superoxide dismutase activity], in A549 Cells (PMID 30738203)
